Reaction: beta-D-glucose 1-phosphate (MNXM1106066) + beta-D-glucose (MNXM1364060) = kojibiose (MNXM736546) + phosphate (MNXM9)
Mass and charge balanced.
Compounds:
- beta-D-glucose 1-phosphate (MNXM1106066; chebi:57684), C6H11O9P, charge -2, SMILES O=P([O-])([O-])O[C@@H]1O[C@H](CO)[C@@H](O)[C@H](O)[C@H]1O
- beta-D-glucose (MNXM1364060; chebi:15903), C6H12O6, charge 0, SMILES OC[C@H]1O[C@@H](O)[C@H](O)[C@@H](O)[C@@H]1O
- kojibiose (MNXM736546; chebi:142460), C12H22O11, charge 0, SMILES OC[C@H]1O[C@H](O[C@H]2C(O)O[C@H](CO)[C@@H](O)[C@@H]2O)[C@H](O)[C@@H](O)[C@@H]1O
- phosphate (MNXM9; chebi:43474), HO4P, charge -2, SMILES [H]OP(=O)([O-])[O-]

The same reaction in each source database:
- ModelSEED: Phosphate + 2-alpha-D-Glucosyl-D-glucose = beta-D-Glucose + beta-D-Glucose 1-phosphate

Names: 2-alpha-D-glucosyl-D-glucose:phosphate beta-D-glucosyltransferase; R07264; kojibiose phosphorylase
EC numbers: 2.4.1.230 (kojibiose phosphorylase)
Source identifiers: ModelSEED rxn15664
MetaNetX MNXR173515
